O-(atrochrysone carboxylpantetheine-4'-phosphoryl)-L-serine residue (cpd38935) in ModelSEED biochemistry

formula C30H38N3O14PR2S, charge 0; SMILES *[NH2+][C@@H](COP(=O)([O-])OCC(C)(C)[C@@H](O)C(=O)NCCC(=O)NCCSC(=O)C1C(=O)c2c(cc3cc(O)cc(O)c3c2O)CC1(C)O)C(*)=O

Synonyms: [pks]-atrochrysone thioester

MetaCyc CPD-23477; ChEBI 149712

Formed in:
- 8 H+ + 8 Malonyl-CoA + Polyketide-ACP-Proteins <=> 2 H2O + 8 CoA + 8 CO2 + O-(atrochrysone carboxylpantetheine-4'-phosphoryl)-L-serine residue (rxn58029)
Consumed in:
- H2O + O-(atrochrysone carboxylpantetheine-4'-phosphoryl)-L-serine residue <=> H+ + Polyketide-ACP-Proteins + atrochrysone carboxylate (rxn57749)